Organism: Homo sapiens
Source: TCDB, family

Members (2):
- FASLG, TNFSF10

Category: Tumor Necrosis Factor Ligand Member 6 (TNFL6)